A KEGG reference pathway (all organisms)

## Compounds
- 6-Aminopenicillanate (C02954)
- Clavulanic acid (C06662)

This pathway is Penicillins.
KEGG reference pathway map07011
Class: Pathway map

## Related pathways
- Penicillin and cephalosporin biosynthesis (map00311)
- Cephalosporins - parenteral agents (map07012)

## References
- Sano T et al. [Medicinal Chemistry, an Introduction (7th ed)] (In Japanese) Nankodo (2002)
- Fukai S. [New Drugs Today (6th ed)] (In Japanese) Jiho (1995)
- Walter S. Drug Discovery: A History Wiley (2005)
- Japan Pharmaceutical Association (ed). [Face of Medecine: Structure Activity Relationship] (In Japanese) Yakuji Nippo (1999)
- Sjovall J et al. Effect of beta-lactam prodrugs on human intestinal microflora. Scand J Infect Dis Suppl 49:73-84 (1986) PMID:3547627
